MNXR131454: cycloartenol 24-C-methyltransferase

Reaction: S-adenosyl-L-homocysteine (MNXM1102167) + 24-Methylene-25-methylcycloartanol (MNXM166029) = cyclobranol (MNXM1107726) + (S)-S-adenosyl-L-methionine (MNXM1363766)
Not balanced or not checked.
Compounds:
- S-adenosyl-L-homocysteine (MNXM1102167; chebi:57856), C14H20N6O5S, charge 0, SMILES NC1=NC=NC2=C1N=CN2[C@@H]1O[C@H](CSCC[C@H]([NH3+])C(=O)[O-])[C@@H](O)[C@H]1O
- 24-Methylene-25-methylcycloartanol (MNXM166029; sabiorkM:27916)
- cyclobranol (MNXM1107726; metacycM:CPD-16856), C31H52O, charge 0, SMILES CC(C)=C(C)CC[C@@H](C)[C@H]1CC[C@@]2(C)[C@@H]3CC[C@H]4C(C)(C)[C@@H](O)CC[C@@]45C[C@@]35CC[C@]12C
- (S)-S-adenosyl-L-methionine (MNXM1363766; chebi:142094), C15H23N6O5S, charge 1, SMILES C[S@@+](CC[C@H]([NH3+])C(=O)[O-])C[C@H]1O[C@@H](N2C=NC3=C2N=CN=C3N)[C@H](O)[C@@H]1O
EC numbers: 2.1.1.142 (cycloartenol 24-C-methyltransferase)

The same reaction in each source database:
- SABIO-RK 12696: S-Adenosyl-L-methionine + Cyclobranol = S-Adenosyl-L-homocysteine + 24-Methylene-25-methylcycloartanol
